Pathway: S-adenosyl-L-methionine biosynthesis
Organism: Dichelobacter nodosus (strain VCS1703A)

Class: Amino-acid biosynthesis

Sub-pathway: S-adenosyl-L-methionine from L-methionine
Step 1 of 1: S-adenosylmethionine synthase, gene metK (DNO_0971), UniProt A5EY13, EC 2.5.1.6
  L-methionine + ATP + H2O = S-adenosyl-L-methionine + phosphate + diphosphate [RHEA:21080]
  Cofactors: Mg(2+), K(+)
  Location: Cytoplasm
  Evidence for the pathway: by sequence model
